Competitive inhibition of survivin using a cell-permeable recombinant protein induces cancer-specific apoptosis in colon cancer model.
Competitive inhibition of survivin using a cell-permeable recombinant protein induces cancer-specific apoptosis in colon cancer model. Kislay Roy, et al. Int J Nanomedicine. 2015;10:1019-1043. PMC4324544, Figure 8

Anti-cancer mechanism of SurR9C84A (SR9).Notes: SR9 leads to competitive inhibition of endogenous survivin expression, which further leads to an increase in expression of pro-apoptotic proteins compared to anti-apoptotic proteins in the cytoplasm, which in turn induces lowering of mitochondrial potential and depolarization of mitochondria. Cytochrome-C is released from mitochondria into the cytoplasm, which leads to activation of casapse-3 via caspase-9, which in turn leads to apoptosis (intrinsic apoptosis pathway). The CHNP–SR9, on the other hand, causes activation of extrinsic apoptosis via activation of death receptors (TRAIL, FAS), which induces expression of caspase-7 and -8 that lead to apoptosis.Abbreviations: SR9, cell-permeable dominant negative survivin SurR9-C84A; CHNP, chitosan nanoparticles; DNA, deoxyribonucleic acid; Cyt C, cytochrome-C; HIF, hypoxia inducible factor; Cas, caspase; HSPs, heat shock protein; Smac, second mitochondria-derived activator of caspases.

Text mining of the figure suggests these Homo sapiens genes: FAS, BAD, FADD
